Illustrates the Wnt/Beta-catenin signaling pathway and its targeted inhibition in lung cancer
Natural products as kinase inhibitors in lung cancer: molecular mechanisms, therapeutic potential, and clinical trials. Adil Farooq Wali, et al. Front Pharmacol. 2026 Feb 25;17(NA). PMC12975763, F5

Illustrates the Wnt/β-catenin signaling pathway and its targeted inhibition in lung cancer. Binding of Wnt ligands to the Frizzled receptor and LRP5/6 co-receptor activates the pathway by stabilizing β-catenin through inhibition of its degradation complex (comprising GSK-3β, CKIα, Axin, and APC). Stabilized β-catenin translocates to the nucleus, where it interacts with TCF (T-cell factor) and LEF (lymphoid enhancer-binding factor) transcription factors to regulate genes controlling proliferation, survival, apoptosis, epithelial–mesenchymal transition (EMT), and migration. Therapeutic inhibitors block various steps of the pathway: Vantictumab inhibits Wnt ligand-receptor binding; LGK974 (WNT974) targets β-catenin; and XAV939 inhibits Tankyrase, stabilizing Axin and promoting β-catenin degradation. These inhibitors represent promising strategies to suppress aberrant Wnt signaling in lung tumors. Created in https://BioRender.com Abbreviations: APC, adenomatous polyposis coli; EMT, epithelial-to-mesenchymal transition; GSK-3β, glycogen synthase kinase 3 beta; LEF, lymphoid enhancer-binding factor; TCF, T-cell factor

Automatic matches of the figure's words to Homo sapiens gene names (unchecked): LRP6, LRP5, GSK3B, APC
